Automatic matches of the figure's words to Homo sapiens gene names (unchecked): PRKAB2, CRY1, CRY2, PER2, NR1D1, RORC, PER3, BHLHE41, CLOCK, MYF6, NR1D2, ETV6, NCOA4
Automatic matches of the figure's words to Mus musculus gene names (unchecked): Prkab2, Cry1, Cry2, Per2, Nr1d1, Rorc, Per3, Bhlhe41, Clock, Myf6, Nr1d2, Etv6, Ncoa4

Caption: DEGs in RPE cells of the circadian rhythm pathway. Genes that are differentially expressed over time are indicated by various colors, with an intensity scale of the standardized expression values ranging from low expression (dark blue) to high expression (dark red). ZT points are ranked from left to right for each differentially expressed gene, the most left color corresponding to ZT0 and the most right color corresponding to ZT19.
Paper: Genes Involved in Energy Metabolism Are Differentially Expressed During the Day–Night Cycle in Murine Retinal Pigment Epithelium. Elja M. M. Louer, et al. Invest Ophthalmol Vis Sci. 2020 May;61(5):49. PMC7405837, F2
Pathway figure: DEGs in RPE cells of the circadian rhythm pathway
